Relations of Homo sapiens HCG22 in Comparative Toxicogenomics Database, through Pathway Commons

HCG22 is affected by benzo[a]pyrene [PMID 27901495]; hydralazine [PMID 17183730]; valproic acid [PMID 17183730].